EC 3.4.22.61: caspase-8 (BRENDA) (part 3 of 9)
Reaction: strict requirement for Asp at position P1 and has a preferred cleavage sequence of (Leu/Asp/Val)-Glu-Thr-Asp-/-(Gly/Ser/Ala)

Natural substrates and products (continued):
- radiation-induced sensitization of hepatocytes to TNF-alpha-mediated apoptosis additionally requires changes upstream of caspase-8 activation, regulation of caspase-8 and apoptosis in hepatocytes, overview; Rattus norvegicus [Guerleyen 2009]
- role of caspase-8 in the apoptotic signal pathway; Danio rerio [Sakata 2007]
- stem-cell-like glioma cells are resistant to tumour necrosis factor -related apoptosis-inducing ligand, TRAIL/Apo2L and exhibit down-regulation of caspase-8 by promoter methylation; Homo sapiens [Capper 2009]
- the enzyme acts as apoptosis initiator. Animals deficient in caspase-8 are embryonically lethal at approximately E12.5. Abnormal heart development and vascular hyperemia, EF resistant to Fas, TNF-alpha, and DR3 but exhibit normal sensitivity to UV, etoposide, low serum and staurosporine, death receptor signaling to JNK and NF-kappaB intact; Homo sapiens [Chang 2000]
- the enzyme is indispensable for Fas-mediated apoptotic signaling; Mus musculus, Mus musculus 129/SvJ [Sakamaki 1998]
- the enzyme is responsible for activating a protease cascade after Fas-receptor ligation, leading to cell death. Mch5 is the most upstream protease that receives the activation signal from the Fas-receptor to initiate the apoptotic protease cascade that leads to activation of ICE-like proteases (TX, ICE, and ICE-relIII), Ced-3-like proteases (CPP32, Mch2, Mch3, Mch4 and Mch6) and the ICH-1 protease; Homo sapiens [Srinivasula 1996]
- the initiator caspase-8 activates other downstream caspases that are incapable of autocatalytic processing and activation; Homo sapiens [Watt 1999]
- additional information; comment, then products: apoptotic cell deathin LM3 cells is characterized by the activation of caspase-8, -9 and -3, by an increment in the expression levels of the proapoptotic protein Bax and by the release of cytochrome c to cytosol (not stated); Mus musculus, Mus musculus BALB/c [Cardenas 2009]
- additional information; comment, then products: endothelial cell apoptosis induced by bacteria-activated platelets requires caspase-8 and -9 and generation of reactive oxygen species (not stated); Bos taurus [Kuckleburg 2008]
- Atg3 protein + H2O -> ?; Homo sapiens [Oral 2012]
- BH3-only protein Bid + H2O -> ?; Homo sapiens [Huang 2016]
- BID + H2O -> ? (a 15000 Da C-terminal frament and a 14000 Da N-terminal fragment are generated by caspase-8 cleavage at T58-/-D59. While full-length BID is localized in cytosol, truncated BID translocates to mitochondria and thus transduces apoptotic signals from cytoplasmic membrane to mitochondria. BID is a mediator of mitochondrial damage induced by Casp8); Homo sapiens [Li 1998]
- Bid + H2O -> tBid + ? (Bid is a caspase-8 substrate and that its cleavage can be crucial for CD95-induced apoptosis. Caspase-8-mediated cleavage of Bid into a pro-apoptotically active, truncated form provides the link between death receptor stimulation and mitochondrial apoptotic events); Homo sapiens [Kantari 2011]
- Bid + H2O -> tBid + ? (i.e. BH3 interacting domain death agonist); Homo sapiens [Akagi 2011]
- Bid peptide + H2O -> ?; Homo sapiens [Huang 2009, Boehme 2010, Ahmed 2010, Chang 2010b, Beaudouin 2013]
- Bid peptide + H2O -> ? (CTX III, from crude venom of Naja naja atra, inhibits proliferation of human leukemia K562 cells by G2/M phase arresting and apoptosis which is associated with the activation of caspase-8 and cytochrome c release as well as the p38 and c-Jun N-terminal protein kinase phosphorylation signaling pathway in vitro and in vivo, caspase-8-dependent Bid-Bax pathway, overview); Homo sapiens [Chen 2009a]
- Bid peptide + H2O -> ? (a specific caspase-8 substrate); Homo sapiens [Balsas 2009]
- Bid peptide + H2O -> truncated Bid peptide + ?; Homo sapiens, Mus musculus [George 2010, Gonzalvez 2010]
- Bid protein + H2O -> ?; Homo sapiens [Ghavami 2010]
- Bid protein + H2O -> cleaved Bid protein (i.e. BH3 interacting domain death agonist protein); Homo sapiens [Garcia 2009]
- caspase-3 + H2O -> ?; Homo sapiens [Akagi 2011]
- cellular inhibitor of apoptosis 1 + H2O -> ? (i.e. cIAP-1, TRAIL-induced degradation of cIAP-1 requires caspase 8 activity, and it is, at least in part, due to direct cleavage of cIAP-1 by caspase 8); Homo sapiens [Guicciardi 2011]
- CYLD + H2O -> CYLDp25 + ? (key substrate processed by caspase 8 to block necrosis, CYLD is a key requirement for necrosis); Homo sapiens [O'Donnell 2011]
- CYLD + H2O -> CYLDp25 + ? (key substrate processed by caspase 8 to block necrosis, CYLD is a key requirement for necrosis of L929 fibrosarcoma cells); Mus musculus [O'Donnell 2011]
- FLIPL protein + H2O -> ?; Homo sapiens [Kantari 2011]
- FLIPL protein + H2O -> ? (processing of free FLIPL by caspase-8, FLIPL cleavage increases the recruitment of caspase-8); Mus musculus, Homo sapiens [van Raam 2012]
- HER-2 + H2O -> ?; Homo sapiens [Li 2012]
- interleukin-21 + H2O -> ? (product: the CASP8-cleaved form of IL21R does not induce phosphorylation at Tyr705 of STAT3); Homo sapiens [Akagi 2011]
- parkin + H2O; comment, then products: cleavage at Asp126-Ser127. Caspase-1 and caspase-8 dependent parkin cleavage in sporadic Parkinson‘s disease may play an important role in the degenerative process by initiating a vicious circle that leads to the accumulation of toxic parkin substrates, e.g. alpha-synuclein (not stated); Homo sapiens [Kahns 2003]
- pro-caspase-3 + H2O -> caspase-3 + ? (caspase-3 is activated through caspase-8 during H2O2-induced apoptosis in HeLa cells); Homo sapiens [Wu 2011]
- procaspase-3 + H2O -> ? (caspase-8 induces apoptosis by directly activating caspase-3, which in turn causes the characteristic features of apoptosis, including DNA fragmentation and cell death); Homo sapiens [Garcia 2009]
- procaspase-3 + H2O -> active caspase-3 + ? (direct activation by caspase-8 in type I cells); Rattus norvegicus [Guerleyen 2009]
- procaspase-3 + H2O -> caspase-3 + ?; Mus musculus, Homo sapiens [Couturier 2010, Beaudouin 2013]
- procaspase-3 + H2O -> caspase-3 + ? (activation of effector caspase-3 by the initiator caspase-8); Homo sapiens [Abe 2009]
- procaspase-3 + H2O -> caspase-3 + ? (cleavage of caspases 3 and 6 by caspase-8 results in apoptosis); Homo sapiens [Carlucci 2009]
- procaspase-3 + H2O -> caspase-3 + ? (in some cells, active caspase-8 is sufficient to activate caspase-3 directly. In other cells, however, caspase-8 indirectly mediates caspase-3 activation by cleaving the proapoptotic Bcl-2 family member Bid, which induces mitochondrial cytochrome c release); Mus musculus, Homo sapiens [Jin 2009]
- procaspase-3 + H2O -> caspase-3 + ? (pro-caspase-3 is a major physiologic target of caspase-8); Homo sapiens [Stennicke 1998]
- procaspase-3 + H2O -> caspase-3 + ? (procaspase-8 activation in the death-inducing signalling complex, DISC, leads to cleavage of procaspase-3 and engagement of the cellular machinery associated with the type I extrinsic apoptotic pathway); Homo sapiens [Capper 2009]
- procaspase-6 + H2O -> caspase-6 + ? (cleavage of caspases 3 and 6 by caspase-8 results in apoptosis); Homo sapiens [Carlucci 2009]
- procaspase-8 + H2O -> caspase-8 + ? (caspase-8 is initially synthesized as a single-chain zymogen, procaspase-8, and activated by autocleavage at proteolytic sites Asp126, Asp216, Asp374, and Asp384 after recruitment to DISCs by N-terminal two tandem DEDs of procaspase-8. The proximity-driven dimerization of procaspase-8 is attributable to initiate autocleavage of procaspase-8 involving intra-dimeric and inter-dimeric attack. Dimerized procaspase-8 which achieves enzymatical competency specifically processes one another, while mature caspase-8 can cleave effector caspases and some other substrates. Dramatical conformation changes of the linker region undergo in order to bring cleavage sites, Asp374 and Asp384, to the vicinity of catalytic residue Cys283 from other protomer during dimerization of procaspase-8. Separation of the large and small subunit after intra-dimeric cleavage in the linker region between the large and small subunit renders the linker region between the large subunit and the prodomain of caspase-8 susceptible for the further inter-dimeric cleavage; product: the C- and N-terminal end, of linker region are released with cleavage at Asp374 and Asp384 before separation of the large and small subunit); Homo sapiens [Zhao 2010]
- RIPK1 + H2O -> ? (Lys63-linked RIPK1 ubiquitylation is required to render RIPK1 susceptible to caspase 8-mediated cleavage, the mechanism by which RIPK1 signalling is suppressed in this context); Homo sapiens [Oberst 2011]
- vezatin + H2O -> ? (cleaved at Asp655); Homo sapiens [Akagi 2011]

Substrates and products:
- Mch2 and ICH1 are effectively cleaved only in the presence of native extract; Homo sapiens [Muzio 1997]
- caspase-8 very weakly cleaves nuclear export signal-DEVDR; Homo sapiens [Beaudouin 2013]
- caspases contain a reactive cysteine critical for enzymatic activity. Increased S-glutathionylation of Fas, caspase-8 activity, and cell death in cells lacking Grx1; Homo sapiens [Anathy 2009]
- generation of an NCtagged sTMP library and screening for CASP8 substrates, CASP8-cleavable sTMPs in the sTMP library, overview. Determination of cleavage sites by amino acid sequencing, consensus-type sequences are X-E/Q-X-D;-G/S, with X being any amino acid; Homo sapiens [Akagi 2011]
- pro-caspase-6, linker, is a poor substrate fpr caspase-8; Mus musculus [Pop 2011]
- the catalytic triad in caspase-8 comprises C260, H317 and the backbone carbonyl oxygen atom of R258, which points towards the Nepsilon atom of H317; Homo sapiens [Watt 1999]
- the preferred cleavage sequence is LETD-/-; Homo sapiens [Chang 2000, Thornberry 1997]
- the substrate cleft is closed in the monomeric zymogen, whereas the cleft is accessible for substrate binding in both dimers, binding structure, overview; Mus musculus, Homo sapiens [van Raam 2012]
- (aspartyl)2-rhodamine 110 + H2O -> ?; Pichia kudriavzevii, Candida albicans, Candida parapsilosis, Pichia kudriavzevii Glasgow, Candida parapsilosis AAHB 4479, Candida albicans GDH 2346 [Al-Dhaheri 2010]
- Ac-IEPD-7-amido-4-methylcoumarin + H2O -> Ac-IEPD + 7-amino-4-methylcoumarin (37°C); Homo sapiens [Benoit 2004]
- Ac-IEPD-AMC + H2O -> Ac-IEPD + AMC (37°C); Homo sapiens [Fischer 2006]
- Ac-IETD-4-methylcoumarin 7-amide + H2O -> Ac-IETD + 7-amino-4-methylcoumarin (an artificial caspase-8 substrate); Homo sapiens [Wang 2010]
- Ac-IETD-7-amido-4-methylcoumarin + H2O -> Ac-IETD + 7-amino-4-methylcoumarin; Mus musculus, Mus musculus BALB/c [Cardenas 2009]
- Ac-Leu-Glu-Thr-Asp-7-amido-4-trifluoromethylcoumarin + H2O -> Ac-Leu-Glu-Thr-Asp + 7-amino-4-trifluoromethylcoumarin; Sus scrofa [Angelis 2015]
- acetyl-DEVD-4-nitroanilide + H2O -> acetyl-DEVD + 4-nitroaniline; Homo sapiens [Watt 1999]
- acetyl-DEVD-7-amido-4-methylcoumarin + H2O -> acetyl-DEVD + 7-amino-4-methylcoumarin; Homo sapiens [Garcia-Calvo 1999]
- acetyl-DEVD-p-nitroanilide + H2O -> acetyl-DEVD + p-nitroaniline (49% of the activity with acetyl-IETD-p-nitroanilide); Cricetulus griseus [Yun 2007]
- acetyl-IETD-4-nitroanilide + H2O -> acetyl-IETD + 4-nitroaniline; Homo sapiens [Watt 1999, Ceron 2010]
- acetyl-IETD-7-amido-4-fluoromethylcoumarin + H2O -> acetyl-IETD + 7-amino-4-fluoromethylcoumarin; Homo sapiens [Boatright 2004, Abe 2009]
- acetyl-IETD-p-nitroanilide + H2O -> acetyl-IETD + p-nitroaniline; Cricetulus griseus [Yun 2007]
- acetyl-Ile-Glu(OMe)-Thr-Asp(OMe)-7-amido-4-trifluoromethylcoumarin + H2O -> acetyl-Ile-Glu(OMe)-Thr-Asp(OMe) + 7-amino-4-trifluoromethylcoumarin; Mus musculus, Homo sapiens [Jin 2009]
- acetyl-Ile-Glu-Thr-Asp-7-amino-4-fluoromethylcoumarin + H2O -> Ac-IETD + 7-amino-4-fluoromethylcoumarin (37°C, pH 7.4); Homo sapiens [Boatright 2004]
- acetyl-LEHD-p-nitroanilide + H2O -> acetyl-LEHD + p-nitroaniline (142% of the activity with acetyl-IETD-p-nitroanilide); Cricetulus griseus [Yun 2007]
- acetyl-VDVAD-p-nitroanilide + H2O -> acetyl-VDVAD + p-nitroaniline (36% of the activity with acetyl-IETD-p-nitroanilide); Cricetulus griseus [Yun 2007]
- acetyl-VEID-p-nitroanilide + H2O -> acetyl-VEID + p-nitroaniline (76% of the activity with acetyl-IETD-p-nitroanilide); Cricetulus griseus [Yun 2007]
- acetyl-WEHD-p-nitroanilide + H2O -> acetyl-WEHD + p-nitroaniline (64% of the activity with acetyl-IETD-p-nitroanilide); Cricetulus griseus [Yun 2007]
- apoptotic cell deathin LM3 cells is characterized by the activation of caspase-8, -9 and -3, by an increment in the expression levels of the proapoptotic protein Bax and by the release of cytochrome c to cytosol; products: (not stated); Mus musculus, Mus musculus BALB/c [Cardenas 2009]
- BAP31 + H2O -> ? (cleavage results in a proapoptotic p20 fragment); Homo sapiens [Fischer 2006]
- basic transcription factor 3 + H2O -> ?; Mus musculus [Bae 2008]
- Bcl-2 + H2O -> ?; Cricetulus griseus [Zhu 2005]
- Bcl-2 protein Bid + H2O -> ? (cleavage results in a proapoptotic p15 tBid fragment); Homo sapiens [Fischer 2006]
- benzyloxycarbonyl-IETD-7-amido-4-trifluoromethylcoumarin + H2O -> benzyloxycarbonyl-IETD + 7-amino-4-trifluoromethylcoumarin; Mus musculus [Eley 2010]
- beta-catenin + H2O -> (not stated); Mus musculus [van de Craen 1999]
- BID + H2O -> ?; Homo sapiens [van Raam 2012]
- BID + H2O -> ? (a 15000 Da C-terminal frament and a 14000 Da N-terminal fragment are generated by caspase-8 cleavage at T58-/-D59); Homo sapiens [Li 1998]
- BID + H2O -> ? (the cleavage sequences for caspase-8 are IEAD/S and LQTD/G); Mus musculus [Pop 2011]
- Bid + H2O -> tBid + ? (caspase-8 cleaves Bid at Asp60 leading to the release of a truncated form containing the C-terminal part of the protein, 15 kDa. Cleavage of Bid by caspase-8 removes the N-terminal portion of the protein which, when still linked to the C-terminal p15 portion inhibits the pro-apoptotic function of the latter); Homo sapiens [Kantari 2011]
- Bid peptide + H2O -> ?; Homo sapiens [Chen 2009a]
- Bid peptide + H2O upon cleavage by caspase-8, Bid peptide activates Bax peptide; products: (not stated); Homo sapiens [Bleicken 2010]
- Ca2+/calmodulin-dependent protein kinase-like kinase + H2O -> ? (cleavage generates a 43 kDa C-terminal fragment and a small N-terminal fragment with proapoptotic activity); Homo sapiens [Fischer 2006]
- carbonic anhydrase XIV + H2O -> ? (cleaved at Asp53); Homo sapiens [Akagi 2011]
- carboxypeptidase E + H2O -> ?; Mus musculus [Bae 2008]
- cellular FLIP long form + H2O -> ?; Mus musculus [Dohrman 2005]
- cellular inhibitor of apoptosis 1 + H2O -> ? (i.e. cIAP-1, degradation. No activity with cIAP-2. In vitro substrate is recombinant human cIAP-1); Homo sapiens [Guicciardi 2011]
- CYLD + H2O -> CYLDp25 + ? (caspase 8 directly cleaves CYLD after Asp 215, an Asp215 CYLD substitution mutant cannot be cleaved by caspase 8); Mus musculus, Homo sapiens [O'Donnell 2011]
- DEVD-rhodamine + H2O -> rhodamine + DEVD; Mus musculus [Dohrman 2005]
- Dopey family membrane 1 + H2O -> ?; Mus musculus [Bae 2008]
- endothelial cell apoptosis induced by bacteria-activated platelets requires caspase-8 and -9 and generation of reactive oxygen species; products: (not stated); Bos taurus [Kuckleburg 2008]
- evolutionarily related interleukin-1beta converting enzyme + H2O -> ? (ERICE i.e. evolutionarily related interleukin-1beta converting enzyme, cleavage at LEED289-/-, processing leads to the generation of two subunits); Homo sapiens [Humke 1998]
- FLICE + H2O -> ? (37°C); Rattus norvegicus [Zhu 2006]
- FLICE2 + H2O -> ?; Homo sapiens [Muzio 1997]
- FLIPL + H2O -> ? (the cleavage sequence for caspase-8 is LEVD/G); Mus musculus [Pop 2011]
- FLIPL protein + H2O -> ? (processing of free FLIPL by caspase-8); Mus musculus, Homo sapiens [van Raam 2012]
- fluorescein isothiocyanate + H2O -> ? (37°C, pH 7.4); Mus musculus [Papandile 2004]
- glutaredoxin-1 + H2O -> ? (murine or human protein substrate, the putative cleavage site of caspase-8, amino acids 43-46 EFVD and 56-59 AIQD, which has predicted affiffinity toward glutamic and aspartic acid residues; product: cleavage produces a 8 kDA fragment); Homo sapiens [Anathy 2009]
- Golgi associated PDZ and coiled-coil motif containing trancription variant 1 + H2O -> ?; Mus musculus [Bae 2008]
- HDAC-7 + H2O -> ? (the cleavage sequence for caspase-8 is LETD/G); Mus musculus [Pop 2011]
- HER-2 + H2O -> ? (37°C, HER-2 double mutant MT34, carrying the mutation D1125A/D837A); Homo sapiens [Benoit 2004]
- HER-2 + H2O -> ? (37°C, HER-2 double mutant MT35, carrying the mutation D1125A/D1087A, completely resistant to proteolysis); Homo sapiens [Benoit 2004]
- HER-2 + H2O -> ? (37°C, HER-2 double mutant MT36, carrying the mutation D1125A/D1115A); Homo sapiens [Benoit 2004]
- HER-2 + H2O -> ? (37°C, HER-2 mutant MT1, carrying the mutation D1012A); Homo sapiens [Benoit 2004]
- HER-2 + H2O -> ? (37°C, HER-2 mutant MT2, carrying the mutation D1019A); Homo sapiens [Benoit 2004]
- HER-2 + H2O -> ? (37°C, HER-2 mutant MT3, carrying the mutation D1125A, partially resistant to proteolysis); Homo sapiens [Benoit 2004]
- HER-2 + H2O -> ? (37°C, wild-type HER-2); Homo sapiens [Benoit 2004]
- IEPD-7-amido-4-methylcoumarin + H2O -> IEPD + 7-amino-4-methylcoumarin; Homo sapiens [Li 2012]
- IETD-4-nitroanilide + H2O -> IETD + 4-nitroaniline; Homo sapiens, Mus musculus, Rattus norvegicus [Himeji 2002, Silva 2005, Choi 2009, Ahmed 2010, Bai 2010a]
- IETD-7-amido-4-trifluoromethylcoumarin + H2O -> IETD + 7-amino-4-trifluoromethylcoumarin; Homo sapiens [Afshar 2006, Bidle 2010]
- IETD-7-amido-4-trifluoromethylcoumarin + H2O -> IETD + 7-amino-4-trifluoromethylcoumarin (a specific caspase-8 substrate); Mus musculus [Jia 2009]
- Ile-Glu-Thr-Asp-4-nitroanilide + H2O -> Ile-Glu-Thr-Asp + 4-nitroaniline; Homo sapiens [Cheah 2009, Ideo 2009]
- interleukin-21 + H2O -> ? (cleaved at Asp344); Homo sapiens [Akagi 2011]
- kinase anchor protein 1 + H2O -> ?; Mus musculus [Bae 2008]
- LAP3 + H2O -> ?; Homo sapiens [Muzio 1997]
- LAP6 + H2O -> ?; Homo sapiens [Muzio 1997]
- LETD-4-nitroanilide + H2O -> LETD + 4-nitroaniline; Mus musculus [Couturier 2010]
- N-acetyl-IETD-4-nitroanilide + H2O -> N-acetyl-IETD + 4-nitroaniline; Mytilus galloprovincialis, Mytilus coruscus [Zhang 2014]
- N-acetyl-IETD-4-nitroanilide + H2O -> N-acetyl-IETD + 4-nitroaniline + H2O; Mytilus galloprovincialis, Mytilus coruscus [Zhang 2014]
- N-acetyl-IETD-4-trifluoromethylcoumarin 7-amide + H2O -> N-acetyl-IETD + 7-amino-4-trifluoromethylcoumarin; Mus musculus, Homo sapiens [Pop 2011, Wu 2011]
- nuclear export signal-LQTDG + H2O -> ?; Homo sapiens [Beaudouin 2013]
- p21-activated kinase 2 + H2O -> ? (separates the N-terminal regulatory domain from the C-terminal catalytic domain); Homo sapiens [Fischer 2006]
- p28Bap31 + H2O -> ? (product: the p20 cleavage product derives from the NH2 terminus of p28); Homo sapiens [Ng 1997]
- parkin + H2O cleavage at Asp126-Ser127. Caspase-1 and caspase-8 dependent parkin cleavage in sporadic Parkinson‘s disease may play an important role in the degenerative process by initiating a vicious circle that leads to the accumulation of toxic parkin substrates, e.g. alpha-synuclein; products: (not stated); Homo sapiens [Kahns 2003]
- parkin + H2O cleavage at Asp126-Ser127; products: (not stated); Homo sapiens [Kahns 2003]
- pro-caspase-3 + H2O -> caspase-3 + ?; Homo sapiens [Wu 2011]
- procaspase-10 + H2O -> caspase-3 + ? (the cleavage sequence in procaspase-10, catalytically inactive C285A mutant, for caspase-8 is IEAD/A); Mus musculus [Pop 2011]
- procaspase-3 + H2O -> ?; Homo sapiens [Garcia 2009]
- procaspase-3 + H2O -> ? (results in a p11 and p20 fragment); Homo sapiens [Fischer 2006]
- procaspase-3 + H2O -> active caspase-3 + ? (activation by caspase-8); Rattus norvegicus [Guerleyen 2009]
- procaspase-3 + H2O -> caspase-3 + ?; Homo sapiens [Stennicke 1998, Capper 2009]
- procaspase-3 + H2O -> caspase-3 + ? (activation); Homo sapiens, Mus musculus [Abe 2009, Carlucci 2009, Jin 2009]
- procaspase-3 + H2O -> caspase-3 + ? (the cleavage sequence in procaspase-3, catalytically inactive C285A mutant, for caspase-8 is IETD/S); Mus musculus [Pop 2011]
- procaspase-6 + H2O -> caspase-6 + ? (activation); Homo sapiens [Carlucci 2009]
- procaspase-7 + H2O -> caspase-3 + ? (the cleavage sequence in procaspase-7, catalytically inactive C285A mutant, for caspase-8 is IQAD/S); Mus musculus [Pop 2011]
- procaspase-8 + H2O -> caspase-8 + ? (the autocleavage sequences of procaspase-8 monomers are VETD/S and LEMD/L, and of procaspase-8 dimers VETD/S and LEMD/L); Mus musculus [Pop 2011]
- receptor-indicating protein + H2O -> ? (separates the N-terminal kinase from the C-terminal death domain); Homo sapiens, Mus musculus [Fischer 2006, Yu 2004]
- RIPK1 + H2O -> ?; Homo sapiens [Oberst 2011]
- RIPK1 + H2O -> ? (the cleavage sequence for caspase-8 is LQLD/C); Mus musculus [Pop 2011]
- Tx + H2O -> ?; Homo sapiens [Muzio 1997]
- Yama + H2O -> ?; Homo sapiens [Muzio 1997]

References:
[Garcia-Calvo 1999] Garcia-Calvo, M.; Peterson, E.P.; Rasper, D.M.; Vaillancourt, J.P.; Zamboni, R.; Nicholson, D.W.; Thornberry, N.A. Purification and catalytic properties of human caspase family members (1999), Cell Death Differ., 6, 362-369.
[Chang 2000] Chang, H.Y.; Yang, X. Proteases from cell suicide: functions and regulation of caspases (2000), Microbiol. Mol. Biol. Rev., 64, 821-846.
[Thornberry 1997] Thornberry, N.A.; Rano, T.A.; Peterson, E.P.; et al. A combinatorial approach defines specificities of members of the caspase family and granzyme B. Functional relationships established for key mediators of apoptosis (1997), J. Biol. Chem., 272, 17907-17911.
[Himeji 2002] Himeji, D.; Horiuchi, T.; Tsukamoto, H.; Hayashi, K.; Watanabe, T.; Harada, M. Characterization of caspase-8L: a novel isoform of caspase-8 that behaves as an inhibitor of the caspase cascade (2002), Blood, 99, 4070-4078.
[Muzio 1997] Muzio, M.; Salvesen, G.S.; Dixit, V.M. FLICE induced apoptosis in a cell-free system. Cleavage of caspase zymogens (1997), J. Biol. Chem., 272, 2952-2956.
[Ng 1997] Ng, F.W.H.; Nguyen, M.; Kwan, T.; Branton, P.E.; Nicholson, D.W.; Cromlish, J.A.; Shore, G.C. p28 Bap31, a Bcl-2/Bcl-XL- and procaspase-8-associated protein in the endoplasmic reticulum (1997), J. Cell Biol., 139, 327-338.
[Sakamaki 1998] Sakamaki, K.; Tsukumo, S.I.; Yonehara, S. Molecular cloning and characterization of mouse caspase-8 (1998), Eur. J. Biochem., 253, 399-405.
[Humke 1998] Humke, E.W.; Ni, J.; Dixit, V.M. ERICE, a novel FLICE-activatable caspase (1998), J. Biol. Chem., 273, 15702-15707.
[Li 1998] Li, H.; Zhu, H.; Xu, C.J.; Yuan, J. Cleavage of BID by caspase 8 mediates the mitochondrial damage in the Fas pathway of apoptosis (1998), Cell, 94, 491-501.
[Watt 1999] Watt, W.; Koeplinger, K.A.; Mildner, A.M.; Heinrikson, R.L.; Tomasselli, A.G.; Watenpaugh, K.D. The atomic-resolution structure of human caspase-8, a key activator of apoptosis (1999), Structure Fold. Des., 7, 1135-1143.
[Srinivasula 1996] Srinivasula, S.M.; Ahmad, M.; Fernandes-Almeri, T.; Liwack, G.; Alnemri, E.S. Molecular ordering of the Fas-apoptotic pathway: the fas/APO-1 protease Mch5 is a CrmA-inhibitable protease that activates multiple Ced-3/ICE-like cysteien proteases (1996), Proc. Natl. Acad. Sci. USA, 93, 14486-14491.
[Kahns 2003] Kahns, S.; Kalai, M.; Jakobsen, L.D.; Clark, B.F.; Vandenabeele, P.; Jensen, P.H. Caspase-1 and caspase-8 cleave and inactivate cellular parkin (2003), J. Biol. Chem., 278, 23376-23380.
[Stennicke 1998] Stennicke, H.R.; Jürgensmeier, J.M.; Shin, H.; et.al. Pro-caspase-3 is major physiologic target of caspase-8 (1998), J. Biol. Chem., 273, 27084-27099.
[van de Craen 1999] van de Craen, M.; Berx, G.; van den Brande, I.; Fiers, W.; Declercq, W.; Vandenabeele, P. Proteolytic cleavage of beta-catenin by caspases: an in vitro analysis (1999), FEBS Lett., 458, 167-170.
[Boatright 2004] Boatright, K.M.; Deis, C.; Denault, J.B.; Sutherlin, D.P.; Salvesen, G.S. Activiation of caspases-8 and -10 by FLIP L (2004), Biochem. J., 382, 651-657.
[Benoit 2004] Benoit, V.; Chariot, A.; Delacroix, L.; Deregowski, V.; Jacobs, N.; Merville, M.P.; Bours, V. Caspase-8-dependent HER-2 cleavage in response to tumor necrosis factor alpha stimulation is counteracted by nuclear factor kappaB through c-FLIP-L expression (2004), Cancer Res., 64, 2684-2691.
[Afshar 2006] Afshar, G.; Jelluma, N.; Yang, X.; Basila, D.; Arvold, N.D.; Karlsson, A.; Yount, G.L.; Dansen, T.B.; Koller, E.; Haas-Kogan, D.A. Radiation-induced caspase-8 mediates p53-independent apoptosis in glioma cells (2006), Cancer Res., 66, 4223-4232.
[Zhu 2006] Zhu, J.; Liu, M.; Kennedy, R.H.; Liu, S.J. TNF-alpha-induced impairment of mitochondrial integrity and apoptosis mediated by caspase-8 in adult ventricular myocytes (2006), Cytokine, 34, 96-105.
[Dohrman 2005] Dohrman, A.; Kataoka, T.; Cuenin, S.; Russell, J.Q.; Tschopp, J.; Budd, R.C. Cellular FLIP (long form) regulates CD8+ T cell activation through caspase-8-dependent NF-kappa B activation (2005), J. Immunol., 174, 5270-5278.
[Silva 2005] Silva, E.M.; Guillermo, L.V.; Ribeiro-Gomes, F.L.; De Meis, J.; Pereira, R.M.; Wu, Z.; Calegari-Silva, T.C.; Seabra, S.H.; Lopes, U.G.; Siegel, R.M.; Dosreis, G.A.; Lopes, M.F. Caspase-8 activity prevents type 2 cytokine responses and is required for protective T cell-mediated immunity against Trypanosoma cruzi infection (2005), J. Immunol., 174, 6314-6321.
[Zhu 2005] Zhu, J.; Xiong, L.; Yu, B.; Wu, J. Apoptosis induced by a new member of saponin family is mediated through caspase-8-dependent cleavage of Bcl-2 (2005), Mol. Pharmacol., 68, 1831-1838.
[Fischer 2006] Fischer, U.; Stroh, C.; Schulze-Osthoff, K. Unique and overlapping substrate specificities of caspase-8 and caspase-10 (2006), Oncogene, 25, 152-159.
[Yu 2004] Yu, L.; Alva, A.; Su, H.; Dutt, P.; Freundt, E.; Welsh, S.; Baehrecke, E.H.; Lenardo, M.J. Regulation of an ATG7-beclin 1 program of autophagic cell death by caspase-8 (2004), Science, 304, 1500-1502.
[Papandile 2004] Papandile, A.; Tyas, D.; OMalley, D.M.; Warner, C.M. Analysis of caspase-3, caspase-8 and caspase-9 enzymatic activities in mouse oocytes and zygotes (2004), Zygote, 12, 57-64.
[Sakata 2007] Sakata, S.; Yan, Y.; Satou, Y.; Momoi, A.; Ngo-Hazelett, P.; Nozaki, M.; Furutani-Seiki, M.; Postlethwait, J.H.; Yonehara, S.; Sakamaki, K. Conserved function of caspase-8 in apoptosis during bony fish evolution (2007), Gene, 396, 134-148.
[Bae 2008] Bae, S.; Ha, T.S.; Yoon, Y.; Lee, J.; Cha, H.J.; Yoo, H.; Choe, T.B.; Li, S.; Sohn, I.; Kim, J.Y.; Kim, C.S.; Jin, H.O.; Lee, H.C.; Park, I.C.; Kim, C.S.; Jin, Y.W.; Ahn, S.K. Genome-wide screening and identification of novel proteolytic cleavage targets of caspase-8 and -10 in vitro (2008), Int. J. Mol. Med., 21, 381-386.
[Yun 2007] Yun, C.Y.; Liu, S.; Lim, S.F.; Wang, T.; Chung, B.Y.; Jiat Teo, J.; Chuan, K.H.; Soon, A.S.; Goh, K.S.; Song, Z. Specific inhibition of caspase-8 and -9 in CHO cells enhances cell viability in batch and fed-batch cultures (2007), Metab. Eng., 9, 406-418.
[Kuckleburg 2008] Kuckleburg, C.J.; Tiwari, R.; Czuprynski, C.J. Endothelial cell apoptosis induced by bacteria-activated platelets requires caspase-8 and -9 and generation of reactive oxygen species (2008), Thromb. Haemost., 99, 363-372.
[Capper 2009] Capper, D.; Gaiser, T.; Hartmann, C.; Habel, A.; Mueller, W.; Herold-Mende, C.; von Deimling, A.; Siegelin, M.D. Stem-cell-like glioma cells are resistant to TRAIL/Apo2L and exhibit down-regulation of caspase-8 by promoter methylation (2009), Acta Neuropathol., 117, 445-456.
[Abe 2009] Abe, A.; Yamada, H. Harmol induces apoptosis by caspase-8 activation independently on Fas/Fas ligand interaction in human lung carcinoma H596 cells (2009), Anticancer Drugs, 20, 373-381.
[Cheah 2009] Cheah, Y.H.; Nordin, F.J.; Tee, T.T.; Azimahtol, H.L.; Abdullah, N.R.; Ismail, Z. Antiproliferative property and apoptotic effect of xanthorrhizol on MDA-MB-231 breast cancer cells (2009), Anticancer Res., 28, 3677-3689.
[Ideo 2009] Ideo, A.; Hashimoto, K.; Shimada, J.; Kawase, M.; Sakagami, H. Type of cell death induced by alpha-trifluoromethyl acyloins in oral squamous cell carcinoma (2009), Anticancer Res., 29, 175-181.
[Balsas 2009] Balsas, P.; Lopez-Royuela, N.; Galan-Malo, P.; Anel, A.; Marzo, I.; Naval, J. Cooperation between Apo2L/TRAIL and bortezomib in multiple myeloma apoptosis (2009), Biochem. Pharmacol., 77, 804-812.
[Chen 2009a] Chen, X.Y.; Yang, H.X.; Qu, S.F.; Liu, J.; Lv, P.; Xu, J.P.; Xu, K.S. Involvement of p38 and c-Jun N-terminal protein kinase in cardiotoxin III-induced apoptosis of K562 cells (2009), Biol. Pharm. Bull., 32, 583-588.
[Carlucci 2009] Carlucci, F.; Marinello, E.; Tommassini, V.; Pisano, B.; Rosi, F.; Tabucchi, A. A 57-gene expression signature in B-cell chronic lymphocytic leukemia (2009), Biomed. Pharmacother., 63, 663-671.
[Choi 2009] Choi, E.J.; Ahn, W.S.; Bae, S.M. Equol induces apoptosis through cytochrome c-mediated caspases cascade in human breast cancer MDA-MB-453 cells (2009), Chem. Biol. Interact., 177, 7-11.
[Huang 2009] Huang, S.; Okumura, K.; Sinicrope, F.A. BH3 mimetic obatoclax enhances TRAIL-mediated apoptosis in human pancreatic cancer cells (2009), Clin. Cancer Res., 15, 150-159.
[Jia 2009] Jia, J.; Guan, D.; Zhu, W.; Alkayed, N.J.; Wang, M.M.; Hua, Z.; Xu, Y. Estrogen inhibits Fas-mediated apoptosis in experimental stroke (2009), Exp. Neurol., 215, 48-52.
[Jin 2009] Jin, D.; Ojcius, D.M.; Sun, D.; Dong, H.; Luo, Y.; Mao, Y.; Yan, J. Leptospira interrogans induces apoptosis in macrophages via caspase-8- and caspase-3-dependent pathways (2009), Infect. Immun., 77, 799-809.
[Cardenas 2009] Cardenas, M.G.; Zotta, E.; Marder, M.; Roguin, L.P. In vitro induction of apoptosis and in vivo effects of a flavone nitroderivative in murine mammary adenocarcinoma cells (2009), Int. J. Cancer, 125, 222-228.
[Anathy 2009] Anathy, V.; Aesif, S.W.; Guala, A.S.; Havermans, M.; Reynaert, N.L.; Ho, Y.S.; Budd, R.C.; Janssen-Heininger, Y.M. Redox amplification of apoptosis by caspase-dependent cleavage of glutaredoxin 1 and S-glutathionylation of Fas (2009), J. Cell Biol., 184, 241-252.
[Guerleyen 2009] Guerleyen, H.; Christiansen, H.; Tello, K.; Dudas, J.; Hermann, R.M.; Rave-Fraenk, M.; Hess, C.F.; Ramadori, G.; Saile, B. Irradiation leads to sensitization of hepatocytes to TNF-alpha-mediated apoptosis by upregulation of IkappaB expression (2009), Radiat. Environ. Biophys., 48, 85-94.
[Garcia 2009] Garcia, S.; Mera, A.; Gomez-Reino, J.J.; Conde, C. Poly(ADP-ribose) polymerase suppression protects rheumatoid synovial fibroblasts from Fas-induced apoptosis (2009), Rheumatology, 48, 483-489.
[Ghavami 2010] Ghavami, S.; Mutawe, M.M.; Hauff, K.; Stelmack, G.L.; Schaafsma, D.; Sharma, P.; McNeill, K.D.; Hynes, T.S.; Kung, S.K.; Unruh, H.; Klonisch, T.; Hatch, G.M.; Los, M.; Halayko, A.J. Statin-triggered cell death in primary human lung mesenchymal cells involves p53-PUMA and release of Smac and Omi but not cytochrome c (2010), Biochim. Biophys. Acta, 1803, 452-467.
[Boehme 2010] Boehme, L.; Albrecht, M.; Riede, O.; Rudel, T. Chlamydia trachomatis-infected host cells resist dsRNA-induced apoptosis (2010), Cell. Microbiol., 12, 1340-1351.
[Eley 2010] Eley, H.L.; Russell, S.T.; Tisdale, M.J. Mechanism of activation of dsRNA-dependent protein kinase (PKR) in muscle atrophy (2010), Cell. Signal., 22, 783-790.
[Ahmed 2010] Ahmed, K.; Wei, Z.L.; Zhao, Q.L.; Nakajima, N.; Matsunaga, T.; Ogasawara, M.; Kondo, T. Role of fatty acid chain length on the induction of apoptosis by newly synthesized catechin derivatives (2010), Chem. Biol. Interact., 185, 182-188.
[Bidle 2010] Bidle, K.A.; Haramaty, L.; Baggett, N.; Nannen, J.; Bidle, K.D. Tantalizing evidence for caspase-like protein expression and activity in the cellular stress response of Archaea (2010), Environ. Microbiol., 12, 1161-1172.
[Bai 2010a] Bai, J.; Meng, Z. Expression of caspase and apoptotic signal pathway induced by sulfur dioxide (2010), Environ. Mol. Mutagen., 51, 112-122.
[Couturier 2010] Couturier, J.; Morel, M.; Pontcharraud, R.; Gontier, V.; Fauconneau, B.; Paccalin, M.; Page, G. Interaction of double-stranded RNA-dependent protein kinase (PKR) with the death receptor signaling pathway in amyloid beta (Abeta)-treated cells and in APPSLPS1 knock-in mice (2010), J. Biol. Chem., 285, 1272-1282.
[Bleicken 2010] Bleicken, S.; Classen, M.; Padmavathi, P.V.; Ishikawa, T.; Zeth, K.; Steinhoff, H.J.; Bordignon, E. Molecular details of Bax activation, oligomerization, and membrane insertion (2010), J. Biol. Chem., 285, 6636-6647.
[Chang 2010b] Chang, S.H.; Bae, J.H.; Hong, D.P.; Choi, K.D.; Kim, S.C.; Her, E.; Kim, S.H.; Kang, C.D. Dryopteris crassirhizoma has anti-cancer effects through both extrinsic and intrinsic apoptotic pathways and G0/G1 phase arrest in human prostate cancer cells (2010), J. Ethnopharmacol., 130, 248-254.
[Al-Dhaheri 2010] Al-Dhaheri, R.S.; Douglas, L.J. Apoptosis in Candida biofilms exposed to amphotericin B (2010), J. Med. Microbiol., 59, 149-157.
[George 2010] George, J.; Banik, N.L.; Ray, S.K. Genistein induces receptor and mitochondrial pathways and increases apoptosis during BCL-2 knockdown in human malignant neuroblastoma SK-N-DZ cells (2010), J. Neurosci. Res., 88, 877-886.
[Ceron 2010] Ceron, J.M.; Contreras-Moreno, J.; Puertollano, E.; Cienfuegos, G.A.; Puertollano, M.A.; de Pablo, M.A. The antimicrobial peptide cecropin A induces caspase-independent cell death in human promyelocytic leukemia cells (2010), Peptides, 31, 1494-1503.
[Gonzalvez 2010] Gonzalvez, F.; Pariselli, F.; Jalmar, O.; Dupaigne, P.; Sureau, F.; Dellinger, M.; Hendrickson, E.A.; Bernard, S.; Petit, P.X. Mechanistic issues of the interaction of the hairpin-forming domain of tBid with mitochondrial cardiolipin (2010), PLoS ONE, 5, e9342.
[Pop 2011] Pop, C.; Oberst, A.; Drag, M.; Van Raam, B.J.; Riedl, S.J.; Green, D.R.; Salvesen, G.S. FLIP(L) induces caspase 8 activity in the absence of interdomain caspase 8 cleavage and alters substrate specificity (2011), Biochem. J., 433, 447-457.
[Wang 2010] Wang, Z.; Watt, W.; Brooks, N.A.; Harris, M.S.; Urban, J.; Boatman, D.; McMillan, M.; Kahn, M.; Heinrikson, R.L.; Finzel, B.C.; Wittwer, A.J.; Blinn, J.; Kamtekar, S.; Tomasselli, A.G. Kinetic and structural characterization of caspase-3 and caspase-8 inhibition by a novel class of irreversible inhibitors (2010), Biochim. Biophys. Acta, 1804, 1817-1831.
[Kantari 2011] Kantari, C.; Walczak, H. Caspase-8 and Bid: caught in the act between death receptors and mitochondria (2011), Biochim. Biophys. Acta, 1813, 558-563.
[van Raam 2012] van Raam, B.J.; Salvesen, G.S. Proliferative versus apoptotic functions of caspase-8 hetero or homo: the caspase-8 dimer controls cell fate (2012), Biochim. Biophys. Acta, 1824, 113-122.
[Wu 2011] Wu, Y.; Wang, D.; Wang, X.; Wang, Y.; Ren, F.; Chang, D.; Chang, Z.; Jia, B. Caspase 3 is activated through caspase 8 instead of caspase 9 during H2O2-induced apoptosis in HeLa cells (2011), Cell. Physiol. Biochem., 27, 539-546.
[Guicciardi 2011] Guicciardi, M.E.; Mott, J.L.; Bronk, S.F.; Kurita, S.; Fingas, C.D.; Gores, G.J. Cellular inhibitor of apoptosis 1 (cIAP-1) degradation by caspase 8 during TNF-related apoptosis-inducing ligand (TRAIL)-induced apoptosis (2011), Exp. Cell Res., 317, 107-116.
[Akagi 2011] Akagi, T.; Shimizu, K.; Takahama, S.; Iwasaki, T.; Sakamaki, K.; Endo, Y.; Sawasaki, T. Caspase-8 cleavage of the interleukin-21 (IL-21) receptor is a negative feedback regulator of IL-21 signaling (2011), FEBS Lett., 585, 1835-1840.
[Zhao 2010] Zhao, Y.; Sui, X.; Ren, H. From procaspase-8 to caspase-8: revisiting structural functions of caspase-8 (2010), J. Cell. Physiol., 225, 316-320.
[O'Donnell 2011] O'Donnell, M.A.; Perez-Jimenez, E.; Oberst, A.; Ng, A.; Massoumi, R.; Xavier, R.; Green, D.R.; Ting, A.T. Caspase 8 inhibits programmed necrosis by processing CYLD (2011), Nat. Cell Biol., 13, 1437-1442.
[Oberst 2011] Oberst, A.; Green, D.R. It cuts both ways: reconciling the dual roles of caspase 8 in cell death and survival (2011), Nat. Rev. Mol. Cell Biol., 12, 757-763.
[Oral 2012] Oral, O.; Oz-Arslan, D.; Itah, Z.; Naghavi, A.; Deveci, R.; Karacali, S.; Gozuacik, D. Cleavage of Atg3 protein by caspase-8 regulates autophagy during receptor-activated cell death (2012), Apoptosis, 17, 810-820.
[Beaudouin 2013] Beaudouin, J.; Liesche, C.; Aschenbrenner, S.; Hoerner, M.; Eils, R. Caspase-8 cleaves its substrates from the plasma membrane upon CD95-induced apoptosis (2013), Cell Death Differ., 20, 599-610.
[Li 2012] Li, X.; Zhao, Y.; Zhang, Y.; Du, N.; Ren, H. Tumor necrosis factor alpha stimulates Her-2 cleavage by activated caspase-8 (2012), Cell. Physiol. Biochem., 30, 889-897.
[Zhang 2014] Zhang, D.; Wang, H.W.; Yao, C.L. Molecular and acute temperature stress response characterizations of caspase-8 gene in two mussels, Mytilus coruscus and Mytilus galloprovincialis (2014), Comp. Biochem. Physiol. B, 177-178, 10-20.
[Huang 2016] Huang, K.; Zhang, J.; ONeill, K.L.; Gurumurthy, C.B.; Quadros, R.M.; Tu, Y.; Luo, X. Cleavage by caspase 8 and mitochondrial membrane association activate the BH3-only protein Bid during TRAIL-induced apoptosis (2016), J. Biol. Chem., 291, 11843-11851 .
[Angelis 2015] Angelis, D.; Fontanez Nieves, T.D.; Delivoria-Papadopoulos, M. Temporal changes in caspase-1 and caspase-8 activities following brain hypoxia with and without Src kinase inhibition in a piglet animal model (2015), Neurochem. Res., 40, 2270-2279 .